MNXR137589: tetra-mycolyl-hexaarabinose-synthesis-conglomeration

Reaction: tetramycolyl-hexaarabinoside--tdm3--tdm4--tre---Mtb (MNXM13021) = tetra-mycolyl-hexa-arabinose-compounds--all (MNXM5941)
Not balanced or not checked.

The same reaction in each source database:
- ModelSEED rxn13548 (tetra-mycolyl-hexaarabinose-synthesis-conglomeration; TMHASFLUX6): tetramycolyl-hexaarabinoside--tdm3--tdm4--tre---Mtb = tetra-mycolyl-hexa-arabinose-compounds--all
